MNXR115862: reaction in the MetaNetX namespace

Reaction: 3 a holo-[EntF L-seryl-carrier protein] + H(+) + enterobactin = 3 an N-(2,3-dihydroxybenzoyl)-seryl-[EntF L-seryl-carrier protein]
Mass and charge balanced.
Compounds:
- a holo-[EntF L-seryl-carrier protein] (MNXM147418; metacycM:Holo-EntF), C14H25N3O8PS*2, charge -1, SMILES [*]N[C@@H](COP(=O)([O-])OCC(C)(C)[C@@H](O)C(=O)NCCC(=O)NCCS)C([*])=O
- H(+) (MNXM1; mnx:PROTON), H, charge 1, SMILES [H+]
- enterobactin (MNXM883; chebi:77805), C30H26N3O15, charge -1, SMILES O=C(N[C@H]1COC(=O)[C@@H](NC(=O)C2=CC=CC(O)=C2O)COC(=O)[C@@H](NC(=O)C2=C(O)C(O)=CC=C2)COC1=O)C1=CC=CC(O)=C1[O-]
- an N-(2,3-dihydroxybenzoyl)-seryl-[EntF L-seryl-carrier protein] (MNXM147975; metacycM:DHB-Seryl-EntF), C24H34N4O13PS*2, charge -1, SMILES [*]N[C@@H](COP(=O)([O-])OCC(C)(C)[C@@H](O)C(=O)NCCC(=O)NCCSC(=O)[C@H](CO)NC(=O)C1=CC=CC(O)=C1O)C([*])=O

The same reaction in each source database:
- MetaCyc ENTG-RXN: 3 an N-(2,3-dihydroxybenzoyl)-seryl-[EntF L-seryl-carrier protein] => enterobactin + 3 a holo-[EntF L-seryl-carrier protein]
